Highest confidence network of genes influenced by CLOCK knockdown
CLOCK in breast tumorigenesis: evidence from genetic, epigenetic, and transcriptional profiling analyses. Aaron E. Hoffman, et al. Cancer Res. ;70(4):1459-1468. PMC3188957, F4

Highest confidence network of genes influenced by CLOCK knockdown. The network is relevant to “Cellular Growth and Proliferation, Cell Signaling and Interaction”. Transcripts which were up-regulated following CLOCK-knockdown are depicted in red, and down-regulated molecules are shown in green. Each interaction is supported by at least one literature reference identified in the Ingenuity Pathway Knowledge Base, with solid lines representing direct interactions, and dashed lines representing indirect interactions.

Candidate Homo sapiens genes, from OCR of the figure and alias matching: UGT2B10, UGT2B15, UGT2B17, ANTXR1, MIF, CD36, CHGA, S100P, MGAT3
